# Protein tweety homolog 1 (gene TTYH1, UniProt Q9H313, HMDBP08228, locus 19q13.4); also called hTTY1

Organism: Homo sapiens
Location: Cell membrane; Multi-pass membrane protein
General function: Involved in chloride channel activity
Specific function: Isoform 3 may be a Ca(2+)-independent and swelling- activated chloride channel, possibly involved in regulation of cell volume
Domains: Tweety (PF04906)

## Associated metabolites
Chloride ion

## References
PMID 14702039, PMID 15489334, PMID 15057824, PMID 10950931, PMID 15010458, PMID 17116230